Organism: Pseudomonadaceae
Source: RegPrecise 3
Regulator type: RNA regulatory element
Genomes: Azotobacter vinelandii AvOP (1 genes); Pseudomonas putida KT2440 (1 genes); Pseudomonas aeruginosa PAO1 (2 genes); Pseudomonas fluorescens Pf-5 (2 genes); Pseudomonas syringae pv. tomato str. DC3000 (2 genes); Pseudomonas stutzeri A1501 (1 genes); Pseudomonas entomophila L48 (1 genes); Pseudomonas mendocina ymp (1 genes)

Regulated gene orthologs, most conserved first:
- COG2119 (Probable transmembrane protein): 8 of 8 genomes (Avin_41250, PP0760, PA4629, PFL_5123, PSPTO1145, PST_1115, PSEEN0905, Pmen_3666)
- COG1971 (Integral membrane protein): 3 of 8 genomes (PA2910, PFL_2642, PSPTO3755)

Regulog: yybP-ykoY - Pseudomonadaceae
Regulator family: RF00080
